Autophagy is mediated by multiple signaling pathways that creating an interaction network system
Regulation of Autophagy by Glycolysis in Cancer. Ying Chu, et al. Cancer Manag Res. 2020;12:13259-13271. PMC7767644, Figure 1

Autophagy is mediated by multiple signaling pathways that creating an interaction network system. Several signal molecules (PI3K/AKT pathway, MAPK pathway, TSC1/2 and the p53 tumour suppressor) regulate the mTOR pathway and then regulate autophagy by interacting with the uncoordinated 51-like kinase-1 (ULK1) complex. Autophagy also responds to intracellular energy. The 5′-adenosine monophosphate (AMP)-activated protein kinase (AMPK) which is upregulated by increasing AMP levels inactivates mTORC1 and activates ULK1. Autophagy is also regulated by the Beclin1 complex. Bcl-2, a key regulator of apoptosis, which binds and interacts with beclin1 to inhibits the occurrence of autophagy. Hypoxia-inducible factor (HIF) and FOXO transcription factor also participate in the regulation of autophagy.

Candidate Homo sapiens genes, from OCR of the figure and alias matching: TSC2, TSC1, RHEB, MTOR, ULK1, FOXO3
